Possible Homo sapiens genes, matched automatically to the figure's text: TNF, FCN1, C3, C7, C6, IFNG, CD59, FH, CR1, C2, C9, VTN, CR2

Caption: Hypothesized role of complement in HS. Despite finding no evidence for the activation of complement in our study, complement proteins have several well-known functions which are likely to contribute to HS pathogenesis. This figure illustrates the mechanisms of activation and regulation of the complement cascade and outlines how it’s effector functions could fit into the pathogenesis of HS. The complement cascade can be activated by three different pathways: the classical, lectin and alternative pathway. The classical pathway is triggered by antibody-antigen complexes, cell particles and acute phase proteins binding to C1 (consisting of C1q, C1r, and C1s), and is therefore more likely to play a more prominent role in later stages of the diseases. Activation of the lectin pathway occurs through the binding of the complex of mannose-binding lectin or ficolins to PAMPs or DAMPs released from dilated and ruptured follicles and tunnels. Both pathways result in the activation of C4 and C2, to form the C3 convertase, C4b2a. The alternative pathway depends on constitutive spontaneous low-grade hydrolysis of C3, ultimately forming the alternative C3-convertase C3bBb. All pathways converge on the cleavage of C3 into C3a and C3b. C3b forms a C5 convertase by combining with previous C3 convertases initiating the terminal complement pathway by cleaving of C5 into C5a and C5b. C5b forms a complex with C6 and C7, which is inserted in the cell membrane. Subsequently, C8 and multiple C9 molecules bind to this complex, resulting in a fully functional MAC (C5b-9) capable of lysing for example bacteria expelled from ruptured follicles and tunnels or direct attack on epithelial cells. C3a and C5a are potent anaphylatoxins resulting in increased vessel permeability and further attracting monocytes/macrophages, neutrophils, mast cells and T cells (C5a) to the HS lesion. These cells are also capable of locally producing complement components. In addition, interaction of C3a with C3aR and C5a with C5aR1 induces macrophages to secrete HS associated pro-inflammatory cytokines, increases proliferation of T cells, and promotes Th1 and Th17 expansion, cell types that play prominent role in HS pathogenesis. In addition, regulatory T-cell generation and function are decreased by C3a and C5a (not shown in figure). Activation of neutrophils leads to the release of prostaglandins, reactive oxygen and reactive nitrogen species, and MMP-9. The latter potentially aiding the characteristic HS tissue destruction. Two therapies, vilobelimab and avacopan, aimed neutralizing C5a and blocking C5aR1 respectively, have shown promising preliminary results in HS. Bacterial opsonization with (i)C3b facilitates phagocytosis by macrophages and neutrophils and has been shown to stimulate NETosis. Prominent NET formation found in chronic HS lesions could be contributing to further complement activation through for example MPO and cathepsin G depositions on extruded NETs which are able to respectively cleave C3 and C5. Recognition of C3dg-coated bacteria by antigen-specific B-cell receptors and CR2 lower the threshold of B cell activation and promotes antibody production. Local secretion of antibodies may in turn aid activation of the classical pathway. C1INH, C1 esterase inhibitor; CR, complement receptor; DAF, decay-accelerating factor; DAMPs, danger associated molecular patterns; DC, dendritic cell; FB, Factor B; Fb, fibroblast; FCN1, ficolin 1; FD, Factor D; FH, Factor H; FI, Factor I; FP, Factor P; MAC, membrane attack complex; Mac, macrophage; MC, mast cell; MASP, mannose-associated serine protease; MCP, Membrane cofactor protein; NET, neutrophil extracellular trap; PAMPs, pathogen associated molecular patterns; PG, prostaglandins; ROS, reactive oxygen species; RNS, reactive nitrogen species.
Paper: Complement activation in Hidradenitis suppurativa: Covert low-grade inflammation or innocent bystander?. K. R. van Straalen, et al. Front Immunol. 2022;13:953674. PMC9535337, F1
Pathway figure: Complement activation in Hidradenitis suppurativa: Covert low-grade inflammation or innocent bystander?
